cerebellum, retina neuron differentiation enabled by cfdp1 Drer
Organism: Danio rerio
Type: Gene Ontology causal activity model

Activities:
1. activity of cfdp1 [mutant phenotype: PMID 33987914]
   is causally upstream of or within step 3 (cerebellar granule cell differentiation) [mutant phenotype: PMID 33987914]; step 2 (neural retina development) [mutant phenotype: PMID 33987914]

2. neural retina development
   occurs in: retina [PMID 33987914]

3. cerebellar granule cell differentiation
   occurs in: cerebellum [PMID 33987914]

Gene products: cfdp1